Possible Homo sapiens genes, matched automatically to the figure's text: MTHFR, HLA-DRB1, CBS, BHMT

Caption: A diagram of homocysteine (Hcy) and methionine metabolism. Three pathways involved in Hcy meatabolism, including remethylation pathway, transsulfuration pathway, and a small amount of Hcy released directly into the extracellular fluid. When a deficiency of MTHFR, CBS, MS, or B-vitamins occurs, an excess of homocysteine enters the blood, causing HHcy, resulting in damage to the corresponding target organs. SAM is the only donor of methyl in all of the metabolic pathways. HHcy leads to hypomethylation of biomolecules, such as proteins, lipids, and nucleic acids, which contributes to metabolic abnormalities and promotes disease occurrence.
Paper: Endothelial Dysfunction and Hyperhomocysteinemia-Linked Cerebral Small Vessel Disease: Underlying Mechanisms and Treatment Timing. Shuang Li, et al. Front Neurol. 2021;12:736309. PMC8651556, F1
Pathway figure: Endothelial Dysfunction and Hyperhomocysteinemia-Linked Cerebral Small Vessel Disease: Underlying Mechanisms and Treatment Timing
